Phospholipid metabolism in Salmonella paratyphi B (strain ATCC BAA-1250 / SPB7)

Class: Lipid metabolism

Member: Glycerol-3-phosphate acyltransferase, gene plsY (SPAB_04002), UniProt A9N5Y5, EC 2.3.1.15, 2.3.1.n5
  sn-glycerol 3-phosphate + an acyl-CoA = a 1-acyl-sn-glycero-3-phosphate + CoA [RHEA:15325]
  a fatty acyl-[ACP] + sn-glycerol 3-phosphate = a 1-acyl-sn-glycero-3-phosphate + holo-[ACP] [RHEA:42300]
  Location: Cell inner membrane; Multi-pass membrane protein
  Evidence for the pathway: by sequence model
